Caption: A schematic summary of CP-induced hepatotoxicity and the hepatoprotective role of TA in mice. TA was effective in improving cellular redox status, activating Nrf2/HO-1 pathway, mitigating inflammation, and suppressing apoptosis in the liver. CP: Cyclophosphamide; TA: Taxifolin; Nrf2: Nuclear factor erythroid 2-related factor 2; HO-1: Heme oxygenase 1; ROS: Reactive oxygen species; NF-κB: Nuclear transcription factor kappa-B.
Paper: Hepatoprotective effect of taxifolin on cyclophosphamide-induced oxidative stress, inflammation, and apoptosis in mice: Involvement of Nrf2/HO-1 signaling. Osama Y Althunibat, et al. Biomol Biomed. 2023 Aug 1;23(4):649-660. PMC10351093, F8
Pathway figure: Hepatoprotective effect of taxifolin on cyclophosphamide-induced oxidative stress, inflammation, and apoptosis in mice: Involvement of Nrf2/HO-1 signaling
